Automatic matches of the figure's words to Homo sapiens gene names (unchecked): AHR, RELA, RBM14-RBM4, AGFG1, RIPK1, DCAF1, RPAIN

Caption: Ingenuity Pathway Analysis (IPA) of differentially expressed genes (DEGs) implicated in the aryl hydrocarbon receptor signalling pathway. Green shapes with pink borders indicate genes that were down-regulated in the rat prefrontal cortex following isolation rearing; ovals represent those encoding transcription regulators and diamonds represent those encoding enzymes. Blue indicates predicted inhibition, orange predicted activation and yellow predictions inconsistent with known expression of downstream molecules. Full names of the DEGs are provided in Supplementary Table 2. (For interpretation of the references to colour in this figure legend, the reader is referred to the Web version of this article.)
Paper: Transcriptomic analysis of rat prefrontal cortex following chronic stress induced by social isolation – Relevance to psychiatric and neurodevelopmental illness, and implications for treatment. Jen-Yin Goh, et al. Neurobiol Stress. 2024 Nov;33(NA). PMC11536066, F4
Pathway figure: Ingenuity Pathway Analysis (IPA) of differentially expressed genes (DEGs) implicated in the aryl hydrocarbon receptor signalling pathway
